# N-glycan synthesis: reactions of human microbiome metabolites

Source: MiMeDB, the Microbial Metabolites Database

## Reactions (main precursor => main product)
Isopentenyl pyrophosphate => Dehydrodolichol Diphosphate, Human Liver Homolog; source VMH
Isopentenyl pyrophosphate => pentaprenyl diphosphate; source VMH